Lipopolysaccharide biosynthesis in Cronobacter sakazakii (strain ATCC BAA-894) (Enterobacter sakazakii)

Class: Bacterial outer membrane biogenesis

Member: 2-dehydro-3-deoxyphosphooctonate aldolase, gene kdsA (ESA_01502), UniProt A7MKA7, EC 2.5.1.55
  D-arabinose 5-phosphate + phosphoenolpyruvate + H2O = 3-deoxy-alpha-D-manno-2-octulosonate-8-phosphate + phosphate [RHEA:14053]
  Location: Cytoplasm
  Evidence for the pathway: by sequence model
Member: 3-deoxy-manno-octulosonate cytidylyltransferase, gene kdsB (ESA_02426), UniProt A7MEV1, EC 2.7.7.38
  3-deoxy-alpha-D-manno-oct-2-ulosonate + CTP = CMP-3-deoxy-beta-D-manno-octulosonate + diphosphate [RHEA:23448]
  Location: Cytoplasm
  Function: Activates KDO (a required 8-carbon sugar) for incorporation into bacterial lipopolysaccharide in Gram-negative bacteria.
  Evidence for the pathway: by sequence model
